A KEGG ortholog group

[Reactions catalysed]
* Diacylglycerylhomoserine + 3 S-Adenosyl-L-methionine <=> Diacylglyceryl-N,N,N-trimethylhomoserine + 3 S-Adenosyl-L-homocysteine (R09073)

[Pathways]
* Glycerophospholipid metabolism (map00564)

Name of this ortholog: S-adenosylmethionine-diacylgycerolhomoserine-N-methlytransferase
KEGG ortholog K13623
Symbol: btaB

[Cross-references]
* COG: COG0500

[References]
* Klug RM and Benning C. Two enzymes of diacylglyceryl-O-4'-(N,N,N,-trimethyl)homoserine biosynthesis are encoded by btaA and btaB in the purple bacterium Rhodobacter sphaeroides. Proc Natl Acad Sci U S A 98:5910-5 (2001) doi:10.1073/pnas.101037998
